Automatic matches of the figure's words to Homo sapiens gene names (unchecked): SDHA, SDHB, SDHC, SDHD, FH, MDH2, CS, SUCLG1, SUCLG2, ACO2, IDH3A, IDH2, IDH3B, IDH3G, OGDH, DLST, DLD

Caption: The tricarboxylic acid (TCA) cycle or Krebs cycle. Freely available and retrieved from: https://www.wikipathways.org/instance/WP78 (accessed on 24 December 2024)
Paper: Metabolic Reprogramming at the Edge of Redox: Connections Between Metabolic Reprogramming and Cancer Redox State. José J. Serrano, et al. Int J Mol Sci. 2025 Jan;26(2). PMC11765076, F6
Pathway figure: Tricarboxylic acid (TCA) cycle or Krebs cycle
